A KEGG ortholog group

Reactions catalysed:
  G01945 + H2O <=> G01977 + Sulfate (R07806)

Pathways:
  Glycosaminoglycan degradation (map00531)
  Metabolic pathways (map01100)
  Lysosome (map04142)

Modules:
  Chondroitin sulfate degradation (M00077)
  Keratan sulfate degradation (M00079)

Diseases:
  Mucopolysaccharidosis type IV (H00123)
  Mucopolysaccharidosis (H00421)

Functional classification:
  Enzymes > 3. Hydrolases > 3.1  Acting on ester bonds > 3.1.6  Sulfuric-ester hydrolases > 3.1.6.4  this ortholog

The ortholog described above: N-acetylgalactosamine-6-sulfatase
KEGG ortholog K01132
Symbol: GALNS
EC: 3.1.6.4

Genes in model organisms:
  Homo sapiens (human): GALNS
  Mus musculus (house mouse): Galns
  Rattus norvegicus (rat): Galns
  Danio rerio (zebrafish): galns

Cross-references:
  GO: 0043890

References:
  Tomatsu S et al. Morquio disease: isolation, characterization and expression of full-length cDNA for human N-acetylgalactosamine-6-sulfate sulfatase. Biochem Biophys Res Commun 181:677-83 (1991) PMID:1755850
